Curated chemical-gene interactions, Comparative Toxicogenomics Database
Organism: Clarias batrachus

Interactions in context:
- the compound inhibits the reaction [Arsenic results in increased activity of CASP3 protein] (PMID 19782097)
- the compound inhibits the reaction [Arsenic results in increased activity of CAT protein] (PMID 16427696)
- the compound inhibits the reaction [Arsenic results in decreased activity of GSR protein] (PMID 16427696)
- the compound inhibits the reaction [Arsenic affects the localization of MAPK1 protein] (PMID 21798276)
- the compound inhibits the reaction [Arsenic results in increased phosphorylation of MAPK1 protein] (PMID 21798276)
- the compound inhibits the reaction [Arsenic affects the localization of MAPK3 protein] (PMID 21798276)
- the compound inhibits the reaction [Arsenic results in increased phosphorylation of MAPK3 protein] (PMID 21798276)

Compound: Acetylcysteine (MeSH D000111)
